# small nucleolar RNA SNORD63
KEGG ortholog K27111
Symbol: SNORD63, U63

Functional classification
- KEGG Orthology (KO) > Brite Hierarchies > Protein families: genetic information processing > Ribosome biogenesis
- KEGG Orthology (KO) > Brite Hierarchies > RNA family > Non-coding RNAs
- Ribosome biogenesis > Related small nucleolar RNAs > Box C/D snoRNAs > SnoRNAs act as guides for 2'-O-ribose methylation
- Non-coding RNAs > Small nucleolar RNA

Genes in model organisms
- Homo sapiens (human): SNORD63B, SNORD63
- Mus musculus (house mouse): Gm26109, Gm22200
- Rattus norvegicus (rat): Snord63l1, Snord63bl1

References
- Dieci G et al. Eukaryotic snoRNAs: a paradigm for gene expression flexibility. Genomics 94:83-8 (2009) doi:10.1016/j.ygeno.2009.05.002
